MNXR119165: reaction in the MetaNetX namespace

Reaction: 2 hydroxyl + adenine = isoguanine + H2O
Mass and charge balanced.
Compounds:
- hydroxyl (MNXM1108315; chebi:29191), HO, charge 0, SMILES [H][O]
- adenine (MNXM168; chebi:16708), C5H5N5, charge 0, SMILES NC1=C2N=CNC2=NC=N1
- isoguanine (MNXM732019; chebi:62462), C5H5N5O, charge 0, SMILES NC1=NC(=O)NC2=C1NC=N2
- H2O (WATER; mnx:WATER), H2O, charge 0, SMILES [H]O[H]

The same reaction in each source database:
- MetaCyc RXN-15139: adenine + 2 hydroxyl radical => isoguanine + H2O
